C1a-C2a:*-*:C2c-C2c; C2b-C1x:*-*:C1b+C2c-C1x+C1z; C2b-C1y:*-C1y:C1b+C2c-C1x+C1z; C2b-C1y:*-C1y:C1b+C2c-C1x+C2c; C2b-C1y:*-C1z:C1b+C2c-C1x+C1z; C2b-C1y:*-C1z:C1b+C2c-C1x+C1z; C2b-C1y:*-C1z:C1b+C2c-C1x+C1z; C2c-C1z:*-C1y:C1a+C1a+C2b-C1a+C1a+C1x; C2c-C1z:*-C1y:C1a+C1b+C2b-C1a+C1x+C1y; C2c-C1z:*-C1y:C1a+C1b+C2b-C1a+C1x+C1y; C2c-C1z:*-C1z:C1a+C1b+C2b-C1a+C1x+C1y; C2c-C1z:*-C1z:C1a+C1b+C2b-C1a+C1x+C1y
KEGG reaction class RC01851 (atom-type changes at the reaction centre, the different atoms and the matched atoms)

Substrate-product pairs
* Squalene / Diploptene

Reactions
* Squalene <=> Diploptene (R07322)

Pathways
* Sesquiterpenoid and triterpenoid biosynthesis (rn00909)

Orthologs
* squalene-hopene/tetraprenyl-beta-curcumene cyclase [EC:5.4.99.17 4.2.1.129] (K06045)
